LPP (LIM domain containing preferred translocation partner in lipoma)
Signalling relations curated in SPIKE. Organism: Homo sapiens.

- Interacts with: ATP5MF (IP) [PMID 16169070]; SHPRH (IP) [PMID 16169070]; ATRAID (IP) [PMID 16169070]